MNXR164678: reaction in the MetaNetX namespace

Reaction: 7-(3-amino-2,5-dihydroxyphenyl)-7-hydroxy-2,6-dimethyl-3,5-dioxoheptanoyl-[rifamycin PKS] (MNXM1089846) + NADP(+) (MNXM5) + H2O (WATER) = tetraketide-[rifamycin PKS] (MNXM12893) + H(+) (MNXM1) + O2 (MNXM735438) + NADPH (MNXM738702)
Mass and charge balanced.
Compounds:
- 7-(3-amino-2,5-dihydroxyphenyl)-7-hydroxy-2,6-dimethyl-3,5-dioxoheptanoyl-[rifamycin PKS] (MNXM1089846; metacycM:Tetraketide-OH-Rifamycin-PKS), C29H42N4O14PS*2, charge -1, SMILES [*]N[C@@H](COP(=O)([O-])OCC(C)(C)[C@@H](O)C(=O)NCCC(=O)NCCSC(=O)C(C)C(=O)CC(=O)C(C)C(O)C1=CC(O)=CC(N)=C1O)C([*])=O
- NADP(+) (MNXM5; chebi:58349), C21H25N7O17P3, charge -3, SMILES NC(=O)C1=CC=C[N+]([C@@H]2O[C@H](COP(=O)([O-])OP(=O)([O-])OC[C@H]3O[C@@H](N4C=NC5=C4N=CN=C5N)[C@H](OP(=O)([O-])[O-])[C@@H]3O)[C@@H](O)[C@H]2O)=C1
- H2O (WATER; mnx:WATER), H2O, charge 0, SMILES [H]O[H]
- tetraketide-[rifamycin PKS] (MNXM12893; metacycM:Rifamycin-Tetraketide-Acps), C29H42N4O13PS*2, charge -1, SMILES [*]N[C@@H](COP(=O)([O-])OCC(C)(C)[C@@H](O)C(=O)NCCC(=O)NCCSC(=O)C(C)C(=O)CC(=O)C(C)C(O)C1=CC(O)=CC(N)=C1)C([*])=O
- H(+) (MNXM1; mnx:PROTON), H, charge 1, SMILES [H+]
- O2 (MNXM735438; chebi:15379), O2, charge 0, SMILES O=O
- NADPH (MNXM738702; chebi:57783), C21H26N7O17P3, charge -4, SMILES NC(=O)C1=CN([C@@H]2O[C@H](COP(=O)([O-])OP(=O)([O-])OC[C@H]3O[C@@H](N4C=NC5=C4N=CN=C5N)[C@H](OP(=O)([O-])[O-])[C@@H]3O)[C@@H](O)[C@H]2O)C=CC1
EC numbers: 1.14.13.M73

The same reaction in each source database:
- MetaCyc RXN-20247: tetraketide-[rifamycin PKS] + dioxygen + NADPH + H+ => 7-(3-amino-2,5-dihydroxyphenyl)-7-hydroxy-2,6-dimethyl-3,5-dioxoheptanoyl-[rifamycin PKS] + H2O + NADP+
